2-benzyl-3-oxobutanedioate (cpd33910) in ModelSEED biochemistry

formula C11H8O5, charge -2, mass 220.181; SMILES O=C([O-])C(=O)C(Cc1ccccc1)C(=O)[O-]; InChIKey FQQOIIGFBAVLQP-UHFFFAOYSA-L

MetaCyc CPD-15325

Formed in:
- NAD + 3-Benzylmalic acid <=> NADH + H+ + 2-benzyl-3-oxobutanedioate (rxn46258)
Consumed in:
- H+ + 2-benzyl-3-oxobutanedioate => CO2 + 2-Oxo-4-phenylbutyric acid (rxn42796)